Tricarboxylic acid cycle in Xanthomonas euvesicatoria pv. vesicatoria (strain 85-10) (Xanthomonas campestris pv. vesicatoria)

Class: Carbohydrate metabolism

Sub-pathway: succinate from succinyl-CoA (ligase route)
Step 1 of 1: Succinate--CoA ligase [ADP-forming] subunit beta, gene sucC (XCV3349), UniProt Q3BQ83, EC 6.2.1.5
  succinyl-CoA + ADP + phosphate => succinate + ATP + CoA [RHEA:17661]
  succinyl-CoA + GDP + phosphate => GTP + succinate + CoA [RHEA:22120]
  Cofactors: Mg(2+)
  Function: Succinyl-CoA synthetase functions in the citric acid cycle (TCA), coupling the hydrolysis of succinyl-CoA to the synthesis of either ATP or GTP and thus represents the only step of substrate-level phosphorylation in the TCA. The beta subunit provides nucleotide specificity of the enzyme and binds the substrate succinate, while the binding sites for coenzyme A and phosphate are found in the alpha subunit.
  Evidence for the pathway: by sequence model
